MNXR113765: 3alpha-hydroxysteroid:NADP+ 3-oxidoreductase

Reaction: H(+) (MNXM1) + 3-Oxosteroid (MNXM734940) + NADPH (MNXM738702) = NADP(+) (MNXM5) + 3alpha-Hydroxysteroid (MNXM734976)
Mass and charge balanced.
EC numbers: 1.1.1.213 (3alpha-hydroxysteroid dehydrogenase (Re-specific)); 1.1.1.357 (3alpha-hydroxysteroid 3-dehydrogenase); 1.1.1.50 (3alpha-hydroxysteroid 3-dehydrogenase (Si-specific))

The same reaction in each source database:
- KEGG R10423 (3alpha-hydroxysteroid:NADP+ 3-oxidoreductase): 3alpha-Hydroxysteroid + NADP+ <=> 3-Oxosteroid + NADPH + H+
- ModelSEED rxn40225 (3alpha-hydroxysteroid:NADP+ 3-oxidoreductase): NADP + 3alpha-Hydroxysteroid = NADPH + H+ + 3-Oxosteroid
